dofetilide
Rattus norvegicus, Comparative Toxicogenomics Database, MeSH C063533

Interactions in context:
- dofetilide inhibits the reaction [Isoproterenol results in decreased expression of FKBP1B mRNA] (PMID 20723002)
- dofetilide inhibits the reaction [Isoproterenol results in decreased expression of FKBP1B protein] (PMID 20723002)
- dofetilide inhibits the reaction [Isoproterenol results in increased expression of NCF2 mRNA] (PMID 20723002)
- dofetilide inhibits the reaction [Isoproterenol results in increased expression of NCF2 protein] (PMID 20723002)
- dofetilide inhibits the reaction [Isoproterenol results in increased expression of PRKCE mRNA] (PMID 20723002)
- dofetilide inhibits the reaction [Isoproterenol results in increased expression of PRKCE protein] (PMID 20723002)
